Organism: Saccharomyces cerevisiae S288C
Source: Saccharomyces Genome Database

Activated targets (1):
- RPC31 (YNL151C), DNA-directed RNA polymerase III subunit C31

Regulator: HMT1
Regulator gene: YBR034C, protein-arginine omega-N methyltransferase HMT1
